Effects of amyloid-beta on hippocampal glutamatergic receptor and transporter expression
The effects of amyloid-beta on hippocampal glutamatergic receptor and transporter expression. Andrea Kwakowsky, et al. Neural Regen Res. 2021 Jul;16(7):1399-1401. PMC8284297, F1

Aβ1–42-induced hippocampal glutamatergic receptor and transporter remodeling.Aβ1–42 induces region- and layer-specific expression changes in the hippocampus of the glutamatergic receptor subunits GluA1, GluN1, GluN2A, and the transporter VGluT1, suggesting a complex and spatial vulnerability of this pathway during the development of AD neuropathology. The acute (blue arrows) and chronic (red arrows) expression changes induced by Aβ1–42 impact different glutamatergic signaling components. These glutamatergic receptor subunit and transporter expression changes have the ability to impair glutamate release, receptor activation and LTP leading to deficits in cognitive function and memory. Aβ: Amyloid-beta; ACSF: artificial cerebrospinal fluid: CA: cornu ammonis; DG: dentate gyrus; GluA1: glutamate α-amino-3-hydroxy-5-methyl-4- isoxazolepropionic acid (AMPA) receptor type subunit A1; GluN1: glutamate N-methyl-D-aspartate type subunit 1; GluN2A: glutamate N-methyl-D-aspartate type subunit 2A; str mol: startum moleculare; str. gran: stratum granulosum; str. ori: stratum oriens; str. rad: stratum radiatum; VGluT: vesicular glutamate transporter.
